MNXR172214: penicillopepsin

Reaction: p-Nitrophenylalanylamide (MNXM1099691) + N-Acetyl-Ala-Lys (MNXM1099693) = N-Acetyl-Ala-Lys-p-nitrophenylalanyl-amide (MNXM1099694) + H2O (WATER)
Not balanced or not checked.
Compounds:
- p-Nitrophenylalanylamide (MNXM1099691; sabiorkM:30132)
- N-Acetyl-Ala-Lys (MNXM1099693; sabiorkM:30134)
- N-Acetyl-Ala-Lys-p-nitrophenylalanyl-amide (MNXM1099694; sabiorkM:30135)
- H2O (WATER; mnx:WATER), H2O, charge 0, SMILES [H]O[H]
EC numbers: 3.4.23.20 (penicillopepsin)

The same reaction in each source database:
- SABIO-RK 14328: H2O + N-Acetyl-Ala-Lys-p-nitrophenylalanyl-amide = p-Nitrophenylalanylamide + N-Acetyl-Ala-Lys
